NrtR regulon
Mycobacterium flavescens PYR-GCK, RegPrecise 3

Biological process: NAD biosynthesis
Effector: Adenosine diphosphate ribose
Regulator family: NrtR
Regulator locus tag: Mflv_3620
Regulog: NrtR - Mycobacteriaceae
Regulator type: Transcription factor
Regulation mode: repressor
Size: 4 genes in 2 operons
Method: comparative genomics reconstruction; positions are relative to the first gene's start codon

Regulated operons:
- nadA-nadB-nadC. Site: GTTTTCGATTGTAAGTCGAAAAC at -47 (score 7.5). Genes: nadA (Mflv_3619): Quinolinate synthetase (EC 4.1.99.-); nadB (Mflv_3618): L-aspartate oxidase (EC 1.4.3.16); nadC (Mflv_3617): Quinolinate phosphoribosyltransferase [decarboxylating] (EC 2.4.2.19).
- nrtR. Site: GTTTTCGACTTACAATCGAAAAC at -23 (score 7.5). Genes: nrtR (Mflv_3620): Nudix-related transcriptional regulator NrtR.
